Regulon: PaaR regulon
Organism: Acidothermus cellulolyticus 11B
Source: RegPrecise 3
Regulator type: Transcription factor
Regulation mode: repressor
Size: 7 genes in 2 operons
Method: comparative genomics reconstruction; positions are relative to the first gene's start codon
Biological process: Phenylacetic acid degradation
Effector: Phenylacetyl-CoA
Regulator family: TetR
Regulator locus tag: Acel_1436
Regulog: PaaR - Frankineae/Propionibacterineae/Pseudonocardiaceae

Regulated operons:
Operon paaZ-paaR
  Site: GCCGACCGAACGTTCGGTCTAG at -177 (score 5.3)
  paaZ (Acel_1435): Aldehyde dehydrogenase (EC 1.2.1.3), PaaZ
  paaR (Acel_1436): Transcriptional regulator of phenylacetic acid degradation, TetR family
Operon paaA-paaB-paaC-paaD-paaE
  Site: GTCAACCGAACATTCGGTCGGT at -41 (score 5.7)
  paaA (Acel_1443): Phenylacetate-CoA oxygenase, PaaA subunit
  paaB (Acel_1442): Phenylacetate-CoA oxygenase, PaaB subunit
  paaC (Acel_1441): Phenylacetate-CoA oxygenase, PaaC subunit
  paaD (Acel_1440): Phenylacetate-CoA oxygenase, PaaD subunit
  paaE (Acel_1439): Probable phenylacetic acid degradation NADH oxidoreductase paaE (EC 1.-.-.-)
